E2F1-3
Signalling relations curated in SPIKE. Organism: Homo sapiens.
Activators of transcription

- Family with members: E2F1, E2F2, E2F3
- Upstream: CDCA4 inhibits (-) E2F1-3, acting on E2F1. CDCA4 protein functions as a suppressor at the E2F-responsive promoter [Hayashi 2006, PMID 16984923]
- Upstream: RB1 inhibits (-) E2F1-3 by physical interaction [Calo 2010, PMID 20686481]
- Upstream: MIR20A inhibits (-) E2F1-3 by mrna stability [Sylvestre 2007, PMID 17135249]
- Downstream: E2F1-3 activates (+) CDKN2A by transcription regulation [Kel AE 2001, PMID 11491305] [del Arroyo 2007, PMID 17912037]
- Downstream: E2F1-3 activates (+) MCM10 by transcription regulation [Yoshida 2004, PMID 15195143]
- Downstream: E2F1-3 activates (+) RAD51 by transcription regulation [Iwanaga 2004, PMID 15467751]
- Downstream: E2F1-3 activates (+) MLH1 by transcription regulation [Iwanaga 2004, PMID 15467751]
- Downstream: E2F1-3 activates (+) MCM6 by transcription regulation [Heald 1993, PMID 8348613]
- Downstream: E2F1-3 activates (+) CDC6 by transcription regulation [Hateboer 1998, PMID 9774682] [Yan 1998, PMID 9520412] [Ohtani 1998, PMID 9778043]
- Downstream: E2F1-3 activates (+) MCM5 by transcription regulation [Heald 1993, PMID 8348613]
- Downstream: E2F1-3 activates (+) UHRF1 by transcription regulation [Unoki 2004, PMID 15361834]
- Downstream: E2F1-3 activates (+) MYBL2 by transcription regulation [Zhu 2004, PMID 15510213]
- Downstream: E2F1-3 activates (+) CCNB1 by transcription regulation [Zhu 2004, PMID 15510213]
- Downstream: E2F1-3 activates (+) MIR20A by transcription regulation [Sylvestre 2007, PMID 17135249]
- Downstream: E2F1-3 activates (+) MCM2-7 by transcription regulation, acting on MCM2 [Suzuki 1998, PMID 9714754] [Ohtani 1999, PMID 10327050] [Leone 1998, PMID 9679057]
- Downstream: E2F1-3 activates (+) PCNA by transcription regulation [Kel AE 2001, PMID 11491305]
- Downstream: E2F1-3 activates (+) DHFR by transcription regulation [Kel AE 2001, PMID 11491305]
- Downstream: E2F1-3 activates (+) TK1 by transcription regulation [Kel AE 2001, PMID 11491305]
- Downstream: E2F1-3 activates (+) CCNE1 by transcription regulation [Kel AE 2001, PMID 11491305]
- Downstream: E2F1-3 activates (+) CDC25A by transcription regulation [Kel AE 2001, PMID 11491305]
- Downstream: E2F1-3 activates (+) CCND1 by transcription regulation [Kel AE 2001, PMID 11491305]
- Downstream: E2F1-3 activates (+) CDK1 by transcription regulation [Zhu 2004, PMID 15510213] [Kel AE 2001, PMID 11491305]
- Downstream: E2F1-3 activates (+) RB1 by transcription regulation [Kel AE 2001, PMID 11491305]
- Downstream: E2F1-3 activates (+) E2F1 by transcription regulation [Kel AE 2001, PMID 11491305]
- Downstream: E2F1-3 activates (+) MYC by transcription regulation [Kel AE 2001, PMID 11491305]